Operon: cyoABCDE
Species: Escherichia coli K-12 MG1655
Database: RegulonDB 14.5
Location: 446815-451610, reverse strand
Promoter sequences: the transcription start is the capital letter

Genes in order:
1. cyoA (b0432): cytochrome bo3 subunit 2
2. cyoB (b0431): cytochrome bo3 subunit 1
3. cyoC (b0430): cytochrome bo3 subunit 3
4. cyoD (b0429): cytochrome bo3 subunit 4
5. cyoE (b0428): heme O synthase

Transcription units:
- cyoA, cyoB, cyoC, cyoD, cyoE, from promoter cyoAp (sigma70), start -43 from cyoA, sequence tccaagtaacaggaatttaatcatgtttacagtaatgtaaccttcccgtaaaatgcccacAcactttaaacgccaccagat; activated by CusR-phosphorylated, Fis, CRP-cyclic-AMP, GadE, Cra; repressed by Cra, HprR-P, [2Fe-2S] cluster, ArcA-phosphorylated, FNR, PdhR. Unrated evidence, PMID 1315704, 8576043, 31271063, 23274360.
